Candidate Homo sapiens genes, from OCR of the figure and alias matching: PIK3CD, YWHAQ, PIK3CG, PIK3R4, EGF, EGFR, AKT3, PIK3R3, PIK3CA, PIK3CB, AKT1, PIK3R5, MAP2K2, PIK3R6, RAF1, MAPK14, PRKAR2A, RMDN3, AKT2, PRKAR1B, MAPK1, MAP2K1, PRKACA, PRKACB, PRKACG, MAPK3, MAPK8, MAPK13, MAPK12, PRKAR2B, MAPK10, MAPK11, PRKAR1A, MAPK9

Caption: Regulation of PTPIP51 interactions in normal cells (represented by the HaCat cell line). Activation of the EGFR via the binding of EGF induces an activation of Raf-1 via several signaling molecules. Raf-1 depicts the MAPKKK of the ERK signaling. Its activation triggers a signaling cascade via MEK1/2 and ERK1/2, which ultimately initiates transcription. The EGFR also phosphorylates the Tyr176 residue of PTPIP51 and thereby inhibits its interaction with Raf-1. This mechanism prevents an overshooting activation of the MAPK pathway. The right side of the figure represents the interactions when EGFR is inhibited. The inhibition of EGFR leads to an omission of Tyr176 phosphorylation of PTPIP51 via the EGFR. The dephosphorylation of PTPIP51 at Tyr176 induces the formation of the Raf-1/14-3-3β/PTPIP51 complex and thus a stimulation of the MAPK pathway. This mechanism partially compensates for the EGFR inhibition (black arrows indicate a phosphorylation/activation; dotted black arrows indicate a reduced phosphorylation/activation) (A); regulation of PTPIP51 interactions in insulin resistance. Activation of the insulin receptor induces the activation of the PI3K-Akt-mTOR signaling and the MAPK pathway, especially the ERK signaling. Here, PTPIP51 stimulates the signaling on Raf-1 level and potentially modulates the insulin sensitivity on transcriptional level. Protein kinase A (PKA) phosphorylates the Ser46 residue of PTPIP51 and thereby stimulates the binding of PTPIP51 and Raf-1 via 14-3-3β (black arrows indicate a phosphorylation/activation) (B).
Paper: The Importance of the Right Framework: Mitogen-Activated Protein Kinase Pathway and the Scaffolding Protein PTPIP51. Eric Dietel, et al. Int J Mol Sci. 2018 Oct;19(10):3282. PMC6213971, Figure 1
Pathway figure: Regulation of PTPIP51 interactions in normal cells (represented by the HaCat cell line)
